Deposition of Energy leads to Increased Modified Proteins
Key event relationship 2809, AOP-Wiki
Upstream event: Deposition of Energy
Downstream event: Increased Modified Proteins

Taxa (evidence): human (moderate), rat (high), mouse (moderate)
Life stages: All life stages (high)
Sex: Unspecific (high)

Part of:
- Deposition of energy leading to occurrence of cataracts (AOP 478)

Description:
Energy deposition, such as that released from radiation (ionizing or non-ionizing) in sensitive lens cells can lead to protein modifications such as phosphorylation, disulfide bond formation, D-Asp formation, and carbonylation, among other changes (Hamada et al., 2014; Lipman et al., 1988; Reisz et al., 2014). It is important to note that ionizing and non-ionizing radiation work by different mechanisms; ionizing radiation has enough energy to remove tightly bound electrons from atoms, leading to the formation of ions (charged particles), while the absorption of non-ionizing radiation leads to molecular vibrations and rotations, resulting in heat generation (Alcócer et al., 2020). The modifications arise as energy deposited onto a cell interacts with molecules (e.g. proteins, lipids, DNA), altering the redox balance of the cell, and resulting in amino acid modifications (Neves-Petersen et al., 2012). These changes cause structural and functional molecular-level damage to the proteins, such as aggregation (Reisz et al., 2014; Hamada et al., 2014). However, the extent of damage from different types of protein modifications would vary as these protein changes may be short-lived due to the cell life cycle and the associated regulation of the protein (Basisty et al., 2018).
Under homeostatic conditions, cells inherently have a set amount of total protein that are soluble (Pace et al., 2004). These properties can be disrupted by the deposition of energy. The interaction of a soluble protein with large amounts of energy can change its molecular weight and solubility through deamidation and the formation of disulfide bonds (Hanson et al., 2000; Reddy 1990; Miesbauer et al., 1994).
Other types of protein modification can also occur, including protein carbonylation and D-Asp formation (Reisz et al., 2014; Hamada et al., 2014). Protein carbonylation, a result of reactive oxygen species (ROS), is the post-translational addition of carbonyl to the protein’s side chain, these can observably be increased when a cell is exposed to ionizing radiation (Resiz et al., 2014). Inversion of amino acids from the L to D conformation can also occur in response to the ionization events or thermal energy released from radiation, this contributes to protein quaternary structure changes (Fujii et al., 2004).

Evidence collection:
The strategy for collating the evidence to support the relationship is described in Kozbenko et al 2022. Briefly, a scoping review methodology was used to prioritize studies based on a population, exposure, outcome, endpoint statement.

Weight of evidence:
Overall Weight of Evidence: Moderate

Biological plausibility:
The biological plausibility of the relationship between deposited energy leading to modified proteins is moderately supported by the literature. It is well accepted that deposition of energy, from ionizing sources (γ-rays, X-rays) and non-ionizing sources (ultraviolet (UV) radiation) can increase protein modifying events, resulting in structural changes to the protein (Hamada et al., 2014; Van Kuijk et al., 1991; Lipman et al., 1988; Reisz et al., 2014). These modifications include deamidation, oxidation, and disulfide bonds (Hanson et al., 2000; Kim et al., 2016; Kim et al., 2015; Lipman et al., 1988). Human, mouse, and rat models have been studied and prominent changes observed include increased cross-linking, altered water-solubility, and increased aggregation (Fochler & Durchschlag, 1997; Van Kuijk, 1991; Davies & Delsignore, 1987).
Deposition of energy can alter the protein profile within a cell leading to a decrease in water-soluble proteins and an increase in water-insoluble proteins. This arises from structural-level modifications to the protein amino acids. The amino acids that are particularly at risk are aromatic amino acids, as well as cysteine residues, which are known to have the lowest redox potential (Reisz et al., 2014). Aromatic amino acids can be converted into photosensitizers (Walrant & Santus, 1974). Tryptophan, which is present in alpha crystalline molecules, can also be converted into kynurenine when exposed to UV radiation, through the destabilization of its structural protein folds (Xia et al., 2013). Exposure to UV and photons, has been associated with the aggregation of water-soluble proteins and an increase in insoluble protein content (Van Kuijk, 1991; Wang et al., 2010; Hamada et al., 2014;). Stressors such as γ-rays can also lead to protein oxidation via reactive oxygen species (ROS), including protein cross-linking and hydrophobic protein interactions (Davies & Delsignore, 1987; Lee & Song, 2002). Additionally, at high concentrations, ROS from radiation can oxidize and cross-link proteins, producing insoluble protein clumps (Young, 1994).
Protein aggregation has also been shown to result from the formation of disulfide bonds. (Lipman et al., 1988). It is believed that when energy is deposited, it causes the protein molecule to unfold from its native structural conformation and aggregate through disulfide connections with other modified proteins (Chen et al., 2013). Treatment with a reducing agent that cleaves disulfide bonds results in the release of the aggregates, suggesting that the bonds between the sulfide sites have an impact on protein aggregation (Reddy, 1990).

Empirical evidence:
The empirical evidence relating to this KER moderately supports the relationship between the deposition of energy and modified proteins. A variety of protein changes have been used to measure this relationship, including molecular weight, solubility, and the presence of oxidation sites. Most of the data comes from high (>2 Gy) dose studies, with in vivo and in vitro models for taxa such as rodents, bovines, and humans (Zigler & Goosey, 1981; Anbaraki et al., 2016; Andley et al., 1990; Zigman et al., 1975; Abdelkawi et al., 2008; Shang et al. 1994; Shin et al., 2004).
Dose Concordance
Strong evidence is available in lens cells to support a dose response relationship between energy deposition and protein modification. A study showed, that lens crystallin proteins continuously irradiated in vitro for 24 hrs using UV from white light-daylight fluorescent lamps with a measurement of 500 ft-c (foot candles) contained high molecular weight proteins relative to controls (Zigler & Goosey, 1981). In another study, cross-linking of lens crystallin proteins was observed in vitro as early as 30 minutes and within 2-4 hrs following UV exposure. There was also a gradual decrease in native protein concentration with increasing dose of UV (Anbaraki et al., 2016). Other studies also show similar findings, whereby there is a shift in the percentage of high molecular weight proteins following in vitro exposure of lens cells to 140 J/m2 UV, but not 70 J/m2 (Andley et al., 1990). Zigman et al showed alterations in lens protein water-insolubility after 8 weeks of continuous UV exposure on in vivo eyes, with no significant change after 4 weeks (Zigman et al., 1975). In radon exposed whole lenses, no significant change to soluble lens protein content were observed until 6 weeks of continuous in vivo radon treatments, whereby, levels reached 0.85x control, and then continued decreasing at 8 weeks of exposure (Abdelkawi et al., 2008). Other studies using ionizing radiation have shown protein modifications as a result of oxidative by-products from radiation exposure. For example, Trp 69, Met 70, and Met 102 in γ-crystallins was shown to be oxidized after exposure to 5 Gy of γ-rays. Kim et al. (2015) observed naked lens cortex protein modifications from 5% in the control to 9% after 10 Gy of γ -rays and at the maximum dose tested of 50 Gy (Shang et al., 1994).
Time Concordance
No evidence available.
Essentiality
Radiation exposure is essential to increase levels of modified proteins above control levels. Studies that do not deposit energy are observed to have no downstream effects. One study found that the sham-exposed group exhibited less cross-linking of lens crystallin proteins compared to in vitro 4 hr UV exposed groups (Anbaraki et al., 2016). Additionally, relatively lower doses of X-ray exposures result in lower levels of protein alterations compared to lens cells receiving a higher dose. Water insoluble lens proteins remain at low levels, compared to cells exposed to 8 weeks of UV, where the levels were observed to rise above 1.4x from controls (Zigman et al., 1975). Similarly, in lenses exposed to radon gas for 6 weeks, there was a 1.2x fold increase in the levels of lens proteins compared to unexposed cells (Abdelkawi et al., 2008).

Uncertainties and inconsistencies:
Although the relationship is well- supported, the degree and type of modification can be variable depending on the exposure conditions. Significant increases in oxidized crystallin protein are seen anywhere from 5 Gy in vivo (Kim et al. 2015) to 50 Gy in vivo (Kim et al., 2016) to 270 Gy in vitro (Finley et al., 1998). This relationship is difficult to predict.

Known modulating factors:
Modulating Factor (MF) | MF Specification | Effect(s) on the KER | Reference(s)
Age | The absorption of radiation in the lens of the eye, such as UV, increases with age. | Free UV filters exist in the eye to help block UV from interacting with proteins in the lens. The filters, such as tryptophan metabolites, degrade as people age, reducing the protection for proteins in the lens. | Bron et al., 2000; Davies & Truscott, 2001; Truscott & Friedrich, 2016
Free Radical Scavengers | The addition of antioxidants attenuates the effect of energy deposition. | Sodium Azide (NaN3) and Cystamine, free radical scavengers, reduce the amount of cross-linking of crystalline proteins. | Zigler & Goosey, 1981; Shin et al., 2004

Quantitative understanding:
The following tables provide representative examples of the relationship, unless otherwise indicated, all data is significantly significant.
Dose Concordance
Reference | Experiment Description | Result
Abdelkawi et al., 2008 | In vivo, two-month-old adult male Swiss albino mice received whole-body radon exposure to 3.54 mJ m-3 h for six continuous weeks (dose of 637.2 mJ m-3) and the levels of soluble protein were measured using a Lowry assay. | Cells showed a decrease in soluble lens protein concentration (indicative of increased protein modification) to 0.85x control.
Abdelkwai, 2012 | In vivo, male rats received whole-body exposure to 0.5 Gy/week of γ-rays and observed identified molecular weight changes in proteins using spectroscopy. | Cells showed an increase in crystallin molecular weight with each isoform, α, β-H, β-L, and γ increasing 28, 16, 27, and 54% relative to control.
Kim et al., 2015 | In vitro, male rat lenses exposed to 2.8 Gy/h γ-ray and protein oxidation was detected using liquid chromatography-tandem mass spectroscopy. | A 5 Gy γ-ray treatment group had 10 sites of oxidation on water-soluble and water-insoluble γE- or γF-crystallin proteins.
Sherif & Abdelkawi, 2006 | In vivo, male rat lenses received whole-body γ-ray exposure to 0.5 Gy/week and total soluble protein level was determined by the Lowry assay. | Rat lenses exposed to 0 - 4.0 Gy γ-rays showed a decrease in soluble lens protein (indicative of increased modified protein levels) with the maximum dose displaying a 1.6x decrease relative to control.
Shang et al., 1994 | In vitro, bovine lens cortices exposed to 0-500 Gy at 3.96 Gy/min γ-rays and protein changes (β- and γ-crystallins) assessed using SDS-PAGE. | Cells exposed to 0-500 Gy displayed a linear increase in β-crystallin fragmentation above 10 Gy. They also displayed increased protein aggregates above 10 Gy, with the notable exception of β-crystallin which exhibited a slight drop below the trend line (but not below control) at 50 Gy.
Anbaraki et al., 2016 | In vitro, bovine lens proteins exposed to 316 W/m2 UV and protein modifications assessed using SDS-PAGE. | Increased cross-linking and oligomerization of UV-exposed lens proteins was observed Increase in dose caused an increase in higher molecular weight proteins, starting at 0.5 hr of light exposure, with another increase at 2 hrs of light. The non-native staining is relatively similar for 2-4hr exposures, but with increase dose, native staining decreases
Zigler & Goosey, 1981 | In vitro, human lens proteins exposed to 12.5 W/m2 UV and protein modification was detected using SDS-PAGE. | 24 h exposure to UV resulted in increased molecular weight of crystallin proteins. This trend continued with the 48hr dose group.
Andley et al., 1990 | In vitro, rabbit lens epithelial cells exposed to 70 or 140 Jm-2 UVB and protein modifications assayed via SDS-PAGE and autoradiographic scans. | UVB irradiation caused a decrease in the amount of 37 kD protein that was produced and expelled from the cells. Exposure to 70 J/m2 led to a 7% decrease in 37 kD protein levels and exposure to 140 J/m2 led to a 50% decrease in 37 kD protein levels. However, most of the other proteins remained unchanged.
Moran et al., 2013 | In vitro, human crystallins exposed to 35 W/m2 UVB for 6 h and protein weight changes detected using SDS-PAGE. | Exposure to 35 Wm-2 UVB for 6 h results in increased concentration of γD-crystallin proteins above 20 kDa molecular weight compared to control.
Fochler & Durchschlag, 1997 | In vitro, calf crystallins exposed to UV (60, 100, 150 kJ/m2) or X-rays (1, 5, 10 kGy). Changes in protein weight were detected using SDS-PAGE. | At all doses measured, there is either a shift or a disappearance of the alpha and gamma crystallins on the SDS-PAGE.
Zigman et al., 1975 | In vivo, mice received whole-body exposure to 450 μW/cm2 long-wave UV and insoluble protein level was assessed using SDS-PAGE. | At 4 weeks of UV (12 hr on/off cycle), the treatment group and the control group were shown to diverge with a linear increase in the treatment group. At 8 weeks of UV (12 hr on/off cycle), the treatment group reached an insoluble protein level of 0.35 mg/lens, 1.4x control level.
Giblin et al., 2002 | In vivo, male guinea pigs received whole-body exposure to 0.5 mW/cm2 UVA and protein solubility changes were measured using the BCA protein assay. | Lens nucleus cells exposed to 4-5 months of UV-A had 276 mg/g water-soluble protein level. This is 20% less than the 343 mg/g seen in control groups. The cortex did not have significant differences.
Simpanya et al., 2008 | In vivo, male guinea pigs received whole-body exposure to 0.5 mW/cm2 UVA and protein changes were assayed using dynamic light scattering. | After 5 months exposure to UV-A, proteins in the nucleus had a higher average diameter compared to control. At 2.1 mm across the optical axis, the UV group had an average of 1020 diameter (arbitrary units), 5.67x the control's 180 average.
Fochler & Durchschlag, 1997 | In vitro, sex calf crystallins exposed to UV (60, 100, 150 kJ/m2) or X-rays (1, 5, 10 kGy). Changes in protein weight were detected using SDS-PAGE. | At all doses measured, there is either a shift or a disappearance of the alpha and gamma crystallins on the SDS-PAGE.
Time Concordance
No evidence found.

Feedback loops:
N/A

Taxonomic applicability:
This KER is plausible in all life stages, sexes, and organisms. The majority of the evidence is from in vivo male adult rats, and in vitro bovine models that do not specify sex.

References:
Abdelkawi, S. (2012), “Lens crystallin response to whole body irradiation with single and fractionated doses of gamma radiation”, International Journal of Radiation Biology, Vol.88/8, Informa UK Ltd, London, https://doi.org/10.3109/09553002.2012.695097.
Abdelkawi, S., M. Abo-Elmagd and H. Soliman. (2008), “Development of cataract and corneal opacity in mice due to radon exposure”, Radiation Effects and Defects in Solids, Vol.163/7, Taylor & Francis, Oxfordshire, https://doi.org/10.1080/10420150701249603.
Anbaraki, A. et al. (2016), “Preventive role of lens antioxidant defense mechanism against riboflavin-mediated sunlight damaging of lens crystallin”, International Journal of Biological Macromolecules, Vol.91, Elsevier, Amsterdam, https://doi.org/10.1016/j.ijbiomac.2016.06.047.
Andley, U. et al. (1990), “Effect of ultraviolet-b radiation on protein synthesis in cultured ens epithelial cells”, Current Eye Research, Vol.9/11, Taylor & Francis, Oxfordshire, https://doi.org/10.3109/02713689008997583.
Basisty, Nathan et al. (2018) “Protein Turnover in Aging and Longevity”, Proteomics, Vol.18, https://doi.org/10.1002/pmic.201700108
Bloemendal, H. et al. (2004), “Ageing and vision: structure, stability and function of lens crystallins”, Progress in Biophysics and Molecular Biology, Vol.86/3, Elsevier, Amsterdam, https://doi.org/10.1016/J.PBIOMOLBIO.2003.11.012.
Chen, Y. et al. (2013), “Ocular aldehyde dehydrogenases: Protection against ultraviolet damage and maintenance of transparency for vision”, Progress in Retinal and Eye Research, Vol.33/1, Elsevier, Amsterdam, https://doi.org/10.1016/j.preteyeres.2012.10.001.
Davies, K.J.A. and M.E. Delsignore. (1987), “Protein damage and degradation by oxygen radicals. 3. Modification of secondary and tertiary structure”, Journal of Biological Chemistry, Vol.262/20, American Society for Biochemistry and Molecular Biology, Rockville, https://doi.org/10.1016/s0021-9258(18)48020-9.
Davies, M. and R. Truscott. (2001), “Photo-oxidation of proteins and its role in cataractogenesis”, Journal of Photochemistry and Photobiology B: Biology, Vol.63/1-3, Elsevier, Amsterdam, https://doi.org/10.1016/s1011-1344(01)00208-1.
Finley, E. et al. (1998), “Radiolysis-induced oxidation of bovine alpha-crystallin", Photochemistry and Photobiology, Vol.68/1, Wiley-Blackwell. Hoboken, https://doi.org/10.1111/j.1751-1097.1998.tb03245.x.
Fochler, C. and H. Durchschlag. (1997), “Investigation of irradiated eye-lens proteins by analytical ultracentrifugation and other techniques”, Progress in Colloid and Polymer Science, Vol.107, Springer, Berlin, https://doi.org/10.1007/BFb0118020.
Fujii, N., H. Uchida, and T. Saito (2004), “The damaging effect of UV-C irradiation on lens alpha-crystallin”, Molecular Vision, Vol. 10, United States, pp. 814-820
Geiger, T. and S. Clarke. (1987), “Deamidation, isomerization, and racemization at asparaginyl and aspartyl residues in peptides: succinimide-linked reactions that contribute to protein degradation”, Journal of Biological Chemistry, Vol.262, American Society for Biochemistry and Molecular Biology, Rockville, https://doi.org/10.1016/s0021-9258(19)75855-4.
Giblin, F. et al. (2002), “UVA light in vivo reaches the nucleus of the guinea pig lens and produces deleterious, oxidative effects”, Experimental Eye Research, Vol.75/4, Academic Press Inc, Cambridge, https://doi.org/10.1006/exer.2002.2039.
Hamada, N. et al. (2014), “Emerging issues in radiogenic cataracts and cardiovascular disease”, Journal of Radiation Research, Vol.55/5, Oxford University Press, Oxford, https://doi.org/10.1093/jrr/rru036. 
Hanson, S. et al. (2000), “The major in vivo modifications of the human water-insoluble lens crystallins are disulfide bonds, deamidation, methionine oxidation and backbone cleavage”, Experimental Eye Research, Vol.71/2, Academic Press Inc, Cambridge, https://doi.org/10.1006/EXER.2000.0868.
Kim, I. et al. (2016), “One-shot LC–MS/MS analysis of post-translational modifications including oxidation and deamidation of rat lens α- and β-crystallins induced by γ-irradiation”, Amino Acids, Vol.48/12, Springer, Berlin, https://doi.org/10.1007/s00726-016-2324-y.
Kim, I. et al. (2015), “Site specific oxidation of amino acid residues in rat lens γ-crystallin induced by low-dose γ-irradiation”, Biochemical and Biophysical Research Communications, Vol.466/4, Elsevier, Amsterdam, https://doi.org/10.1016/j.bbrc.2015.09.075.
Kozbenko, T. et al. (2022), “Deploying elements of scoping review methods for adverse outcome pathway development: a space travel case example”, International Journal of Radiation Biology, 1–12. https://doi.org/10.1080/09553002.2022.2110306
Kuan, Y. et al. (2013), “Radiation processing of food proteins – A review on the recent developments”, Trends in Food Science & Technology, Vol.30/2, pp.105–120.
Lee, Y. and K.B. Song. (2002), “Effect of gamma-irradiation on the molecular properties of myoglobin”, Journal of Biochemistry and Molecular Biology, Vol.35/6, Biochemical Society of the Republic of Korea, Seoul, https://doi.org/10.5483/bmbrep.2002.35.6.590.
Lipman, R., B. Tripathi and R. Tripathi. (1988), “Cataracts induced by microwave and ionizing radiation”, Survey of Ophthalmology, Vol.33/3, Elsevier, Amsterdam, https://doi.org/10.1016/0039-6257(88)90088-4.
Miesbauer, L. R. et al. (1994), “Post-translational modifications of the water soluble human lens crystallins from young adults”, Journal of Biological Chemistry, Vol.269, American Society for Biochemistry and Molecular Biology, Rockville, https://doi.org/10.1016/s0021-9258(18)99902-3.
Moran, S. et al. (2013), “Amyloid fiber formation in human γd-crystallin induced by UV-B photodamage”, Biochemistry, Vol.52/36, American Chemical Society Publications, Washington, https://doi.org/10.1021/bi4008353.
Pace, C.N. et al. (2004), “Protein structure, stability and solubility in water and other solvents”, Philosophical Transactions of the Royal Society of London. Series B, Biological Sciences, Vol.359, Royal Society, London, https://doi.org/10.1098/RSTB.2004.1500.
Reddy, V.N. (1990), “Glutathione and its function in the lens—An overview”, Experimental Eye Research, Vol.50/6, Academic Press Inc, Cambridge, https://doi.org/10.1016/0014-4835(90)90127-G.
Reisz, J. et al. (2014), “Effects of ionizing radiation on biological molecules - mechanisms of damage and emerging methods of detection”, Antioxidants and Redox Signaling, Vol.21(2), Mary Ann Liebert Inc, Larchmont, https://doi.org/10.1089/ars.2013.5489.
Shang, F., L. Huang and A. Taylor. (1994), “Degradation of native and oxidized beta-and gamma-crystallin using bovine Lens epithelial cell and rabbit reticulocyte extracts”, Current Eye Research, Vol.13/6, Taylor & Francis, Oxfordshire, https://doi.org/10.3109/02713689408999870.
Sherif, S. and S. Abdelkawi. (2006). “Effect of fractionated dose of whole body gamma irradiation on eye lens proteins of rats”, Isotope and Radiation Research, Vol.38/3, Middle Eastern Regional Radioisotope Center for Arab Countries, Cario, pp.547-558.
Shin, D., et al. (2004), “Cell type-specific activation of intracellular transglutaminase 2 by oxidative stress or ultraviolet irradiation: Implications of transglutaminase 2 in age-related cataractogenesis”, Journal of Biological Chemistry, Vol.279/15, The American Society for Biochemistry and Molecular Biology, Rockville, https://doi.org/10.1074/jbc.M308734200.
Simpanya, F,M. et al. (2008), “Measurement of lens protein aggregation in vivo using dynamic light scattering in a guinea Pig/UVA model for nuclear cataract”, Photochemistry and Photobiology, Vol.84/6, Wiley-Blackwell, Hoboken, https://doi.org/10.1111/j.1751-1097.2008.00390.x.
Truscott, R. and M. Friedrich. (2016), “The etiology of human age-related cataract. Proteins don't last forever”, Biochimica et Biophysica Acta, Vol.1890/1, Elsevier, Amsterdam, https://doi.org/10.1016/j.bbagen.2015.08.016.
Van Kuijk, F. (1991), “Effects of ultraviolet light on the eye: Role of protective glasses”, Environmental Health Perspectives, Vol.96/30, National Institute of Environmental Health Sciences, Durham, https://doi.org/10.1289/ehp.9196177.
Walrant, P. and R. Santus. (1974), “Ultraviolet and N-Formyl-Kynurenine-Sensitized Photoinactivation of Bovine Carbonic Anhydrase: An Internal Photodynamic Effect”, Photochemistry and Photobiology, Vol.20/5, Wiley-Blackwell, Hoboken, https://doi.org/10.1111/j.1751-1097.1974.tb06600.x.
Wang, W., S. Nema and D. Teagarden (2010), “Protein aggregation- Pathways and influencing factors”, International Journal of Pharmaceutics, Vol.390/2, Elsevier, Amsterdam, https://doi.org/10.1016/j.ijpharm.2010.02.025.
Xia, Z. et al. (2013), “UV-radiation Induced Disruption of Dry-Cavities in Human γD-crystallin Results in Decreased Stability and Faster Unfolding”, Sci Rep Vol.3, https://doi.org/10.1038/srep01560.
Young, R. (1994), “The family of sunlight-related eye diseases”, Optometry and Vision Science, Vol.71/2, Lippincott Williams & Wilkins, Philadelphia, https://doi.org/10.1097/00006324-199402000-00013.
Zigler, S.J. and J. Goosey. (1981), “Photosensitized Oxidation in the Ocular Lens: Evidence for Photosensitizers Endogenous To the Human Lens”, Photochemistry and Photobiology, Vol.33/6, Wiley-Blackwell, Hoboken, https://doi.org/10.1111/j.1751-1097.1981.tb05505.x.
Zigman, S. et al. (1975), “The response of mouse ocular tissues to continuous near-UV light exposure”, Investigative Ophthalmology, Vol.14/September, Association for Research in Vision and Ophthalmology, Rockville, pp.710-713.